Text mining of the figure suggests these Homo sapiens genes: MGAT5, MAPK3, EGFR, MKNK1, MGAT3, NRAS, SPP1, SLC2A1, KRAS, HRAS

Caption: Schematic signal pathway by siRNA targeting AIMP2-DX2 in NCI-H460 cells. Based on our studies, AIMP2-DX2 has an effect on Gluts expression. When Glut expression decreases due to AIMP2-DX2 down-regulation, glucose influx decreases and this decreased signal is transmited to EGFR via glycosyltransferases, affecting the EGFR/MAPK pathway. The delivered signal, as a whole, causes a decrease of eIF4E expression, which may lead to transcription reduction resulting decreased cell proliferation. and showed the link between GnT-V/GnT-III and EGFR.
Paper: Lentiviral Vector-Mediated shRNA against AIMP2-DX2 Suppresses Lung Cancer Cell Growth through Blocking Glucose Uptake. Seung-Hee Chang, et al. Mol Cells. 2012 Jun 30;33(6):553-562. PMC3887752, F7
Pathway figure: Schematic signal pathway by siRNA targeting AIMP2-DX2 in NCI-H460 cells
